Ortholog: ubiquitin-like domain-containing CTD phosphatase 1
KEGG ortholog K17618
Symbol: UBLCP1
EC: 3.1.3.16

[Functional classification]
- KEGG Orthology (KO) > Brite Hierarchies > Protein families: metabolism > Protein phosphatases and associated proteins
- Enzymes > 3. Hydrolases > 3.1  Acting on ester bonds > 3.1.3  Phosphoric-monoester hydrolases > 3.1.3.16  protein-serine/threonine phosphatase
- Protein phosphatases and associated proteins > HAD phosphatases > Fcp/Scp phosphatases

[Genes in model organisms]
- Homo sapiens (human): UBLCP1
- Mus musculus (house mouse): Ublcp1
- Drosophila melanogaster (fruit fly): Ublcp1
- Arabidopsis thaliana (thale cress): AT4G06599
- Rattus norvegicus (rat): Ublcp1
- Danio rerio (zebrafish): ublcp1
- Oryza sativa japonica (Japanese rice): 4324776

[Cross-references]
- GO: 0004721

[References]
- Guo X et al. UBLCP1 is a 26S proteasome phosphatase that regulates nuclear proteasome activity. Proc Natl Acad Sci U S A 108:18649-54 (2011) doi:10.1073/pnas.1113170108
